TBK1: innate immunity interactions
Curated in InnateDB. Organism: Homo sapiens.

- USP2 physically associates with TBK1 (physical association). anti bait coimmunoprecipitation, monocyte, peripheral blood, PMID 25070846